Farsa: innate immunity interactions
Curated in InnateDB. Organism: Mus musculus.

Eed interacts with Farsa (physical association). coimmunoprecipitation, stem cell, embryo, PMID 24457600; affinity chromatography technology, PMID 24457600
Stat4 interacts with Farsa (transcriptional regulation; Farsa dna). chromatin immunoprecipitation array, CD4-positive helper T cell, PMID 19710469